TWNK: pathway-derived functional interactions
Reactome functional interaction network. Organism: Homo sapiens.

TWNK is acted on by [catalysis] RNASEH1.
TWNK is functionally linked, without direction, to [same complex, shared input] LONP1, POLG, POLG2, POLRMT, SSBP1.